N-hydroxy-tetrahomomethionine (cpd24147) in ModelSEED biochemistry

formula C9H18NO3S, charge -1, mass 221.0; SMILES CSCCCCCC[C@H](NO)C(=O)[O-]; InChIKey CGCGAIDHWUSRHO-QMMMGPOBSA-M

Synonyms: (2S)-2-(hydroxyamino)-8-(methylsulfanyl)octanoate; N-hydroxy-L-tetrahomomethionine

MetaCyc CPD-14051; ChEBI 134668

Formed in:
- NADPH + O2 + Tetrahomomethionine => H2O + NADP + N-hydroxy-tetrahomomethionine (rxn23292, EC 1.14.13.-)
- O2 + Tetrahomomethionine + Reduced flavin <=> H2O + 2 H+ + Flavin + N-hydroxy-tetrahomomethionine (rxn45462)
- O2 + Tetrahomomethionine + reduced [NADPH--hemoprotein reductase] <=> H2O + 2 H+ + N-hydroxy-tetrahomomethionine + oxidized [NADPH--hemoprotein reductase] (rxn49702)
Consumed in:
- NADPH + O2 + H+ + N-hydroxy-tetrahomomethionine => H2O + NADP + N, N-dihydroxy-tetrahomomethionine (rxn23325, EC 1.14.13.-)
- O2 + Reduced flavin + N-hydroxy-tetrahomomethionine <=> H2O + H+ + Flavin + N, N-dihydroxy-tetrahomomethionine (rxn40565)
- O2 + N-hydroxy-tetrahomomethionine + reduced [NADPH--hemoprotein reductase] <=> H2O + H+ + N, N-dihydroxy-tetrahomomethionine + oxidized [NADPH--hemoprotein reductase] (rxn49703)